CASQ1 mutation
KEGG variant 844v1, Homo sapiens
Type: Loss of function
Gene: CASQ1  calsequestrin-1 precursor

Variations
mutations; OmimVar: 114250

Networks
Calcium signaling (nt06528)

Diseases
Vacuolar myopathy with CASQ1 aggregates (H02320)

References
Hanna AD et al. Pathological mechanisms of vacuolar aggregate myopathy arising from a Casq1 mutation. FASEB J 35:e21349 (2021) PMID:33786938
